AMP biosynthesis via salvage pathway in Pseudomonas aeruginosa (strain UCBPP-PA14)

Class: Purine metabolism

Sub-pathway: AMP from ADP
Step 1 of 1: Adenylate kinase, gene adk (PA14_16700), UniProt Q02RF8, EC 2.7.4.3
  AMP + ATP = 2 ADP [RHEA:12973]
  Location: Cytoplasm
  Function: Catalyzes the reversible transfer of the terminal phosphate group between ATP and AMP. Plays an important role in cellular energy homeostasis and in adenine nucleotide metabolism.
  Evidence for the pathway: by sequence model

Sub-pathway: AMP from adenine
Step 1 of 1: Adenine phosphoribosyltransferase, gene apt (PA14_44500), UniProt Q02K26, EC 2.4.2.7
  AMP + diphosphate = 5-phospho-alpha-D-ribose 1-diphosphate + adenine [RHEA:16609]
  Location: Cytoplasm
  Function: Catalyzes a salvage reaction resulting in the formation of AMP, that is energically less costly than de novo synthesis.
  Evidence for the pathway: by sequence model
